dolichyl beta-D-glucosyl phosphate:D-Glc-alpha-(1->3)-D-Glc-alpha-(1->3)-D-Man-alpha-(1->2)-D-Man-alpha-(1->2)-D-Man-alpha-(1->3)-[D-Man-alpha-(1->2)-D-Man-alpha-(1->3)-[D-Man-alpha-(1->2)-D-Man-alpha-(1->6)]-D-Man-alpha-(1->6)]-D-Man-beta-(1->4)-D-GlcNAc-beta-(1->4)-D-GlcNAc-diphosphodolichol alpha-1,2-glucosyltransferase
KEGG reaction R06264

Equation
Dolichyl D-glucosyl phosphate + G10599 <=> Dolichyl phosphate + G00008

Pathways
* N-Glycan biosynthesis (map00510)
* Metabolic pathways (map01100)

Modules
* N-glycan precursor biosynthesis (M00055)

Enzymes
* dolichyl-P-Glc:Glc2Man9GlcNAc2-PP-dolichol alpha-1,2-glucosyltransferase (EC 2.4.1.256)
* (EC 2.4.1.-)

Orthologs
* alpha-1,2-glucosyltransferase (ALG10, K03850): human ALG10B, ALG10; budding yeast DIE2; Arabidopsis ALG10

Comment
* ALG10

Cross-references
* RHEA: 29546
